PD 123319
organism not stated, Comparative Toxicogenomics Database, MeSH C073402

PD 123319 results in decreased activity of protein:
- AGTR2 (PMID 16003179)

Interactions in context:
- PD 123319 binds to and affects the activity of AGTR2 protein (PMID 14630723)
- PD 123319 binds to and results in decreased activity of AGTR2 protein (PMID 11881035, 18434761)

Effects on cell and tissue processes:
- PD 123319 inhibits the reaction [AGT protein results in increased regulation of blood pressure], in Cardiovascular System (PMID 12754560)
- PD 123319 inhibits the reaction [AGT protein results in increased renal sodium excretion], in Urinary Tract (PMID 12754560)
- icatibant inhibits the reaction [PD 123319 promotes the reaction [AGT protein results in increased vasoconstriction]], in Coronary Vessels (PMID 15117835)
- PD 123319 inhibits the reaction [AGT protein inhibits the reaction [15-Hydroxy-11 alpha,9 alpha-(epoxymethano)prosta-5,13-dienoic Acid results in increased vasoconstriction]], in Coronary Vessels (PMID 15117835)
- PD 123319 promotes the reaction [AGT protein results in increased vasoconstriction], in Coronary Vessels (PMID 15117835)
